Organism: Diaporthe leptostromiformis (Lupinosis disease fungus) (Phomopsis leptostromiformis)

Member: Oligopeptidase PhomG', gene PhomG', UniProt A0A142I740, EC 3.4.24.-
  Cofactors: Zn(2+)
  Function: Oligopeptidase; part of the gene cluster that mediates the biosynthesis of the phomopsins, a group of hexapeptide mycotoxins which infects lupins and causes lupinosis disease in livestock (PubMed:26979951, PubMed:34608734). Within the pathway, phomG and phomG' are probably involved in the processing of the phomA and phomA' precursors (Probable). The pathway starts with the processing of the precursor phomA by several endopeptidases including kexin proteases as well as the cluster-specific S41 family peptidase phomP1 and the oligopeptidase phomG to produce 10 identical copies of the hexapeptide Tyr-Val-Ile-Pro-Ile-Asp. After being excised from the precursor peptide, the core peptides are cyclized and modified post-translationally by enzymes encoded within the gene cluster. The timing and order of proteolysis of the phomA precursor and PTMs are still unknown. Two tyrosinase-like enzymes, phomQ1 and phomQ2, catalyze the chlorination and hydroxylation of Tyr, respectively. PhomYb, is proposed to be involved in the construction of the macrocyclic structure. The other 4 ustYa family proteins may be involved in PTMs that generate the unique structure of phomopsin A. PhomYa is required for the hydroxylation of C-beta of Tyr. PhomYc, phomYd, and phomYe are responsible for the biosynthesis of 2,3-dehydroisoleucine (dIle), 2,3-dehydroaspartic acid (dAsp), and 3,4-dehydroproline (dPro), respectively. While dIle formation by phomYc is indispensable for the installation of dAsp by phomYd, the order of the other PTMs have not been elucidated yet. Most of the biosynthetic enzymes likely have broad substrate specificity, and thus, there might be a metabolic grid from a precursor to phomopsin A. The enzyme(s) responsible for the biosynthesis of 3,4-dehydrovaline (dVal) have also not been identified yet. Finally, phomM acts as an S-adenosylmethionine-dependent alpha-N-methyltransferase that catalyzes two successive N-methylation reactions, converting N-desmethyl-phomopsin A to phomopsin A and phomopsin A further to an N,N-dimethylated congener called phomopsin E (Probable).
  Evidence for the pathway: curator inference (PMID:34608734)
Member: Ribosomally synthesized cyclic peptide phomopsin precursor phomA, gene phomA, UniProt A0A8J9SEV3
  Function: Ribosomally synthesized cyclic peptide phomopsin precursor; part of the gene cluster that mediates the biosynthesis of the phomopsins, a group of hexapeptide mycotoxins which infects lupins and causes lupinosis disease in livestock (PubMed:34608734). The phomA translated product contains a 10-fold repeated peptide embedding the hexapeptide Tyr-Val-Ile-Pro-Ile-Asp, that is converted into phomapsins (PubMed:34608734). After being excised from the precursor peptide by kexin proteases, the core peptides are cyclized and modified post-translationally by enzymes encoded within the corresponding gene cluster (PubMed:34608734).
  Evidence for the pathway: experimental (PMID:34608734)
Member: Ribosomally synthesized cyclic peptide phomopsin precursor phomA', gene phomA', UniProt A0A142I730
  Function: Ribosomally synthesized cyclic peptide phomopsin precursor; part of the gene cluster that mediates the biosynthesis of the phomopsins, a group of hexapeptide mycotoxins which infects lupins and causes lupinosis disease in livestock (PubMed:26979951, PubMed:34608734). The phomA' translated product contains a 5-fold repeated peptide embedding the hexapeptide Tyr-Val-Ile-Pro-Ile-Asp and a 3-fold repeated peptide embedding the hexapeptide Tyr-Val-Ile-Pro-Phe-Asp, that is converted into phomapsin A and phomapsin P, respectively (PubMed:26979951, PubMed:34608734). After being excised from the precursor peptide by kexin proteases, the core peptides are cyclized and modified post-translationally by enzymes encoded within the corresponding gene cluster (PubMed:26979951, PubMed:34608734).
  Evidence for the pathway: experimental (PMID:34608734)
Member: Oligopeptidase PhomG, gene phomG, UniProt A0A8J9S3C0, EC 3.4.24.-
  Cofactors: Zn(2+)
  Function: Oligopeptidase; part of the gene cluster that mediates the biosynthesis of the phomopsins, a group of hexapeptide mycotoxins which infects lupins and causes lupinosis disease in livestock (PubMed:34608734). Within the pathway, phomG and phomG' are probably involved in the processing of the phomA and phomA' precursors (Probable). The pathway starts with the processing of the precursor phomA by several endopeptidases including kexin proteases as well as the cluster-specific S41 family peptidase phomP1 and the oligopeptidase phomG to produce 10 identical copies of the hexapeptide Tyr-Val-Ile-Pro-Ile-Asp. After being excised from the precursor peptide, the core peptides are cyclized and modified post-translationally by enzymes encoded within the gene cluster. The timing and order of proteolysis of the phomA precursor and PTMs are still unknown. Two tyrosinase-like enzymes, phomQ1 and phomQ2, catalyze the chlorination and hydroxylation of Tyr, respectively. PhomYb, is proposed to be involved in the construction of the macrocyclic structure. The other 4 ustYa family proteins may be involved in PTMs that generate the unique structure of phomopsin A. PhomYa is required for the hydroxylation of C-beta of Tyr. PhomYc, phomYd, and phomYe are responsible for the biosynthesis of 2,3-dehydroisoleucine (dIle), 2,3-dehydroaspartic acid (dAsp), and 3,4-dehydroproline (dPro), respectively. While dIle formation by phomYc is indispensable for the installation of dAsp by phomYd, the order of the other PTMs have not been elucidated yet. Most of the biosynthetic enzymes likely have broad substrate specificity, and thus, there might be a metabolic grid from a precursor to phomopsin A. The enzyme(s) responsible for the biosynthesis of 3,4-dehydrovaline (dVal) have also not been identified yet. Finally, phomM acts as an S-adenosylmethionine-dependent alpha-N-methyltransferase that catalyzes two successive N-methylation reactions, converting N-desmethyl-phomopsin A to phomopsin A and phomopsin A further to an N,N-dimethylated congener called phomopsin E (Probable).
  Evidence for the pathway: curator inference (PMID:34608734)
Member: Methyltransferase phomM, gene phomM, UniProt A0A8K1Y6D9, EC 2.1.1.-
  Function: Methyltransferase; part of the gene cluster that mediates the biosynthesis of the phomopsins, a group of hexapeptide mycotoxins which infects lupins and causes lupinosis disease in livestock (PubMed:34608734). Within the pathway, phomM acts as an S-adenosylmethionine-dependent alpha-N-methyltransferase that catalyzes two successive N-methylation reactions, converting N-desmethyl-phomopsin A to phomopsin A and phomopsin A further to an N,N-dimethylated congener called phomopsin E (PubMed:34608734). The pathway starts with the processing of the precursor phomA by several endopeptidases including kexin proteases as well as the cluster-specific S41 family peptidase phomP1 and the oligopeptidase phomG to produce 10 identical copies of the hexapeptide Tyr-Val-Ile-Pro-Ile-Asp. After being excised from the precursor peptide, the core peptides are cyclized and modified post-translationally by enzymes encoded within the gene cluster. The timing and order of proteolysis of the phomA precursor and PTMs are still unknown. Two tyrosinase-like enzymes, phomQ1 and phomQ2, catalyze the chlorination and hydroxylation of Tyr, respectively. PhomYb, is proposed to be involved in the construction of the macrocyclic structure. The other 4 ustYa family proteins may be involved in PTMs that generate the unique structure of phomopsin A. PhomYa is required for the hydroxylation of C-beta of Tyr. PhomYc, phomYd, and phomYe are responsible for the biosynthesis of 2,3-dehydroisoleucine (dIle), 2,3-dehydroaspartic acid (dAsp), and 3,4-dehydroproline (dPro), respectively. While dIle formation by phomYc is indispensable for the installation of dAsp by phomYd, the order of the other PTMs have not been elucidated yet. Most of the biosynthetic enzymes likely have broad substrate specificity, and thus, there might be a metabolic grid from a precursor to phomopsin A. The enzyme(s) responsible for the biosynthesis of 3,4-dehydrovaline (dVal) have also not been identified yet. Finally, phomM acts as an S-adenosylmethionine-dependent alpha-N-methyltransferase that catalyzes two successive N-methylation reactions, converting N-desmethyl-phomopsin A to phomopsin A and phomopsin A further to an N,N-dimethylated congener called phomopsin E (Probable).
  Evidence for the pathway: experimental (PMID:34608734)
Member: Methyltransferase phomM', gene phomM', UniProt A0A142I733, EC 2.1.1.-
  Function: Methyltransferase; part of the gene cluster that mediates the biosynthesis of the phomopsins, a group of hexapeptide mycotoxins which infects lupins and causes lupinosis disease in livestock (PubMed:26979951, PubMed:34608734). Within the pathway, phomM' acts as an S-adenosylmethionine-dependent alpha-N-methyltransferase that catalyzes two successive N-methylation reactions, converting N-desmethyl-phomopsin A to phomopsin A and phomopsin A further to an N,N-dimethylated congener called phomopsin E (PubMed:26979951, PubMed:34608734). The pathway starts with the processing of the precursor phomA' by several endopeptidases including kexin proteases as well as the cluster-specific S41 family peptidase phomP1 and the oligopeptidase phomG' to produce 10 identical copies of the hexapeptide Tyr-Val-Ile-Pro-Ile-Asp. After being excised from the precursor peptide, the core peptides are cyclized and modified post-translationally by enzymes encoded within the gene cluster. The timing and order of proteolysis of the phomA' precursor and PTMs are still unknown. Two tyrosinase-like enzymes, phomQ1' and phomQ2, catalyze the chlorination and hydroxylation of Tyr, respectively. PhomYb, is proposed to be involved in the construction of the macrocyclic structure. The other 4 ustYa family proteins may be involved in PTMs that generate the unique structure of phomopsin A. PhomYa' is required for the hydroxylation of C-beta of Tyr. PhomYc', phomYd', and phomYe are responsible for the biosynthesis of 2,3-dehydroisoleucine (dIle), 2,3-dehydroaspartic acid (dAsp), and 3,4-dehydroproline (dPro), respectively. While dIle formation by phomYc' is indispensable for the installation of dAsp by phomYd', the order of the other PTMs have not been elucidated yet. Most of the biosynthetic enzymes likely have broad substrate specificity, and thus, there might be a metabolic grid from a precursor to phomopsin A. The enzyme(s) responsible for the biosynthesis of 3,4-dehydrovaline (dVal) have also not been identified yet. Finally, phomM' acts as an S-adenosylmethionine-dependent alpha-N-methyltransferase that catalyzes two successive N-methylation reactions, converting N-desmethyl-phomopsin A to phomopsin A and phomopsin A further to an N,N-dimethylated congener called phomopsin E (Probable).
  Evidence for the pathway: experimental (PMID:26979951)
Member: Peptidase S41 family protein phomP1, gene phomP1, UniProt A0A8J9S8U9, EC 3.4.-.-
  Function: Peptidase S41 family protein; part of the gene cluster that mediates the biosynthesis of the phomopsins, a group of hexapeptide mycotoxins which infects lupins and causes lupinosis disease in livestock (PubMed:34608734). Within the pathway, phomP1 and phomP1' are probably involved in the processing of the phomA and phomA' precursors (Probable). The pathway starts with the processing of the precursor phomA by several endopeptidases including kexin proteases as well as the cluster-specific S41 family peptidase phomP1 and the oligopeptidase phomG to produce 10 identical copies of the hexapeptide Tyr-Val-Ile-Pro-Ile-Asp. After being excised from the precursor peptide, the core peptides are cyclized and modified post-translationally by enzymes encoded within the gene cluster. The timing and order of proteolysis of the phomA precursor and PTMs are still unknown. Two tyrosinase-like enzymes, phomQ1 and phomQ2, catalyze the chlorination and hydroxylation of Tyr, respectively. PhomYb, is proposed to be involved in the construction of the macrocyclic structure. The other 4 ustYa family proteins may be involved in PTMs that generate the unique structure of phomopsin A. PhomYa is required for the hydroxylation of C-beta of Tyr. PhomYc, phomYd, and phomYe are responsible for the biosynthesis of 2,3-dehydroisoleucine (dIle), 2,3-dehydroaspartic acid (dAsp), and 3,4-dehydroproline (dPro), respectively. While dIle formation by phomYc is indispensable for the installation of dAsp by phomYd, the order of the other PTMs have not been elucidated yet. Most of the biosynthetic enzymes likely have broad substrate specificity, and thus, there might be a metabolic grid from a precursor to phomopsin A. The enzyme(s) responsible for the biosynthesis of 3,4-dehydrovaline (dVal) have also not been identified yet. Finally, phomM acts as an S-adenosylmethionine-dependent alpha-N-methyltransferase that catalyzes two successive N-methylation reactions, converting N-desmethyl-phomopsin A to phomopsin A and phomopsin A further to an N,N-dimethylated congener called phomopsin E (Probable).
  Evidence for the pathway: curator inference (PMID:34608734)
Member: Peptidase S41 family protein phomP1', gene phomP1', UniProt A0A142I728, EC 3.4.-.-
  Function: Peptidase S41 family protein; part of the gene cluster that mediates the biosynthesis of the phomopsins, a group of hexapeptide mycotoxins which infects lupins and causes lupinosis disease in livestock (PubMed:26979951, PubMed:34608734). Within the pathway, phomP1 and phomP1' are probably involved in the processing of the phomA and phomA' precursors (Probable). The pathway starts with the processing of the precursor phomA by several endopeptidases including kexin proteases as well as the cluster-specific S41 family peptidase phomP1 and the oligopeptidase phomG to produce 10 identical copies of the hexapeptide Tyr-Val-Ile-Pro-Ile-Asp. After being excised from the precursor peptide, the core peptides are cyclized and modified post-translationally by enzymes encoded within the gene cluster. The timing and order of proteolysis of the phomA precursor and PTMs are still unknown. Two tyrosinase-like enzymes, phomQ1 and phomQ2, catalyze the chlorination and hydroxylation of Tyr, respectively. PhomYb, is proposed to be involved in the construction of the macrocyclic structure. The other 4 ustYa family proteins may be involved in PTMs that generate the unique structure of phomopsin A. PhomYa is required for the hydroxylation of C-beta of Tyr. PhomYc, phomYd, and phomYe are responsible for the biosynthesis of 2,3-dehydroisoleucine (dIle), 2,3-dehydroaspartic acid (dAsp), and 3,4-dehydroproline (dPro), respectively. While dIle formation by phomYc is indispensable for the installation of dAsp by phomYd, the order of the other PTMs have not been elucidated yet. Most of the biosynthetic enzymes likely have broad substrate specificity, and thus, there might be a metabolic grid from a precursor to phomopsin A. The enzyme(s) responsible for the biosynthesis of 3,4-dehydrovaline (dVal) have also not been identified yet. Finally, phomM acts as an S-adenosylmethionine-dependent alpha-N-methyltransferase that catalyzes two successive N-methylation reactions, converting N-desmethyl-phomopsin A to phomopsin A and phomopsin A further to an N,N-dimethylated congener called phomopsin E (Probable).
  Evidence for the pathway: curator inference (PMID:34608734)
Member: Tyrosinase-like protein phomQ1, gene phomQ1, UniProt A0A8J9R8H5, EC 1.14.18.-
  Cofactors: Cu(2+)
  Location: Membrane; Single-pass membrane protein
  Function: Tyrosinase-like protein; part of the gene cluster that mediates the biosynthesis of the phomopsins, a group of hexapeptide mycotoxins which infects lupins and causes lupinosis disease in livestock (PubMed:34608734). Within the pathway, phomQ1 functions as a halogenase, converting (PubMed:34608734). The pathway starts with the processing of the precursor phomA by several endopeptidases including kexin proteases as well as the cluster-specific S41 family peptidase phomP1 and the oligopeptidase phomG to produce 10 identical copies of the hexapeptide Tyr-Val-Ile-Pro-Ile-Asp. After being excised from the precursor peptide, the core peptides are cyclized and modified post-translationally by enzymes encoded within the gene cluster. The timing and order of proteolysis of the phomA precursor and PTMs are still unknown. Two tyrosinase-like enzymes, phomQ1 and phomQ2, catalyze the chlorination and hydroxylation of Tyr, respectively. PhomYb, is proposed to be involved in the construction of the macrocyclic structure. The other 4 ustYa family proteins may be involved in PTMs that generate the unique structure of phomopsin A. PhomYa is required for the hydroxylation of C-beta of Tyr. PhomYc, phomYd, and phomYe are responsible for the biosynthesis of 2,3-dehydroisoleucine (dIle), 2,3-dehydroaspartic acid (dAsp), and 3,4-dehydroproline (dPro), respectively. While dIle formation by phomYc is indispensable for the installation of dAsp by phomYd, the order of the other PTMs have not been elucidated yet. Most of the biosynthetic enzymes likely have broad substrate specificity, and thus, there might be a metabolic grid from a precursor to phomopsin A. The enzyme(s) responsible for the biosynthesis of 3,4-dehydrovaline (dVal) have also not been identified yet. Finally, phomM acts as an S-adenosylmethionine-dependent alpha-N-methyltransferase that catalyzes two successive N-methylation reactions, converting N-desmethyl-phomopsin A to phomopsin A and phomopsin A further to an N,N-dimethylated congener called phomopsin E (Probable).
  Evidence for the pathway: experimental (PMID:34608734)
Member: Tyrosinase-like protein phomQ1', gene phomQ1', UniProt A0A142I737, EC 1.14.18.-
  Cofactors: Cu(2+)
  Location: Membrane; Single-pass membrane protein
  Function: Tyrosinase-like protein; part of the gene cluster that mediates the biosynthesis of the phomopsins, a group of hexapeptide mycotoxins which infects lupins and causes lupinosis disease in livestock (PubMed:26979951, PubMed:34608734). The pathway starts with the processing of the precursor phomA' by several endopeptidases including kexin proteases as well as the cluster-specific S41 family peptidase phomP1 and the oligopeptidase phomG' to produce 10 identical copies of the hexapeptide Tyr-Val-Ile-Pro-Ile-Asp. After being excised from the precursor peptide, the core peptides are cyclized and modified post-translationally by enzymes encoded within the gene cluster. The timing and order of proteolysis of the phomA' precursor and PTMs are still unknown. Two tyrosinase-like enzymes, phomQ1' and phomQ2, catalyze the chlorination and hydroxylation of Tyr, respectively. PhomYb, is proposed to be involved in the construction of the macrocyclic structure. The other 4 ustYa family proteins may be involved in PTMs that generate the unique structure of phomopsin A. PhomYa' is required for the hydroxylation of C-beta of Tyr. PhomYc', phomYd', and phomYe are responsible for the biosynthesis of 2,3-dehydroisoleucine (dIle), 2,3-dehydroaspartic acid (dAsp), and 3,4-dehydroproline (dPro), respectively. While dIle formation by phomYc' is indispensable for the installation of dAsp by phomYd', the order of the other PTMs have not been elucidated yet. Most of the biosynthetic enzymes likely have broad substrate specificity, and thus, there might be a metabolic grid from a precursor to phomopsin A. The enzyme(s) responsible for the biosynthesis of 3,4-dehydrovaline (dVal) have also not been identified yet. Finally, phomM' acts as an S-adenosylmethionine-dependent alpha-N-methyltransferase that catalyzes two successive N-methylation reactions, converting N-desmethyl-phomopsin A to phomopsin A and phomopsin A further to an N,N-dimethylated congener called phomopsin E (Probable).
  Evidence for the pathway: experimental (PMID:26979951)

Pathway: Mycotoxin biosynthesis in Diaporthe leptostromiformis (Lupinosis disease fungus) (Phomopsis leptostromiformis). (part 1 of 2)
